# SCF(TIR1) ubiquitin ligase complex, variant CUL1-RBX1B-ASK4
Organism: Arabidopsis thaliana
Complex Portal accession: CPX-1538
Also called: CRL1 complex; Cullin-RING Ligase 1 complex; Cullin-RING ubiquitin Ligase 1 complex; Cullin-Really Interesting New Gene E3 Ligase 1; Cullin-RING E3 ubiquitin ligase 1; SCF-TIR1 ubiquitin-ligase complex
Assembly: Heterotetramer

SCF-TIR1 is a member of the SCF (Skp1-Cullin-F-box) E3 ubiquitin ligase family, which catalyse the last step of ubiquitination cascade, promoting transfer of ubiquitin from an E2 enzyme to form a covalent bond with a substrate lysine. It perceives auxin signal and degrades Aux/IAA transcription repressors.

Properties: CUL1 is elongated and functions as a scaffold in the complex. ASK4 binds to the N-terminal region of CUL1 and acts as an adapter recruiting the F-box protein TIR1 which binds to indole-3-acetic acid (IAA) and the substrate, Aux/IAA transcription repressors. RBX1B binds to the C-terminal cullin-homology domain of CUL1 and recruits E2 enzyme. The leucine-rich repeat domain of TIR1 contains an inositol hexakisphosphate co-factor and recognizes auxin and the Aux/IAA polypeptide substrate through a single surface pocket. Anchored to the base of the TIR1 pocket, auxin binds to a partially promiscuous site. Docked on top of auxin, the Aux/IAA substrate peptide occupies the rest of the TIR1 pocket and completely encloses the hormone-binding site. By filling in a hydrophobic cavity at the protein interface, auxin enhances the TIR1-substrate interactions by acting as a molecular glue.

Gene Ontology: response to auxin (GO:0009733); SCF ubiquitin ligase complex (GO:0019005); auxin-activated signaling pathway (GO:0009734)

Components:
myo-inositol hexakisphosphate (CHEBI:17401), 1 copy
zinc(2+) (CHEBI:29105), 3 copies
TIR1 (Protein TRANSPORT INHIBITOR RESPONSE 1, UniProt Q570C0), 1 copy
CUL1 (Cullin-1, UniProt Q94AH6), 1 copy
ASK4 (SKP1-like protein 4, UniProt Q9LNT9), 1 copy
RBX1B (RING-box protein 1b, UniProt Q9M2B0), 1 copy

Ligands: indole-3-acetic acid (IAA) (CHEBI:16411)
EC: 2.3.2.27
Evidence: biological system reconstruction evidence based on inference from background scientific knowledge used in manual assertion (ECO:0005547)
References: PMID 17410169, PMID 21554755